MNXR201157: reaction in the MetaNetX namespace

Reaction: ADP-beta-D-ribose + nicotinamide = alpha-NAD(+) + H(+) + H2O
Mass and charge balanced.

The same reaction in each source database:
- Rhea 68792: alpha-NAD(+) + H2O = ADP-D-ribose + nicotinamide + H(+)
